# References for The Low Affinity Cation Transporter (LACatT) Family (TC 9.A.20)

Clemens, S., D.M. Antosiewicz, J.M. Ward, D.P. Schachtman and J.I. Schroeder (1998). The plant cDNA LCT1 mediates the uptake of calcium and cadmium in yeast. Proc. Natl. Acad.Sci. USA, in press.
Hall, A.M., B.M. Wiczer, T. Herrmann, W. Stremmel, and D.A. Bernlohr. (2005). Enzymatic properties of purified murine fatty acid transport protein 4 and analysis of acyl-CoA synthetase activities in tissues from FATP4 null mice. J. Biol. Chem. 280: 11948-11954.
Schachtman, D.P., R. Kumar, J.I. Schroeder and E.L. Marsh (1997). Molecular and functional characterization of a novel low-affinity cation transporter (LCT1) in higher plants. Proc. Natl. Acad. Sci. USA 94: 11079-11084.
Stuhlsatz-Krouper, S.M., N.E. Bennett, and J.E. Schaffer. (1998). Substitution of alanine for serine 250 in the murine fatty acid transport protein inhibits long chain fatty acid transport. J. Biol. Chem. 273: 28642-28650.
Stuhlsatz-Krouper, S.M., N.E. Bennett, and J.E. Schaffer. (1999). Molecular aspects of fatty acid transport: mutations in the IYTSGTTGXPK motif impair fatty acid transport protein function. Prostaglandins Leukot. Essent. Fatty Acids 60: 285-289.
Zou, Z., C.C. DiRusso, V. Ctrnacta, and P.N. Black. (2002). Fatty acid transport in Saccharomyces cerevisiae. Directed mutagenesis of FAT1 distinguishes the biochemical activities associated with Fat1p. J. Biol. Chem. 277: 31062-31071.